Abbreviated biosynthetic sterol pathway and composition in T
Microbial Sterolomics as a Chemical Biology Tool. Brad A. Haubrich. Molecules. 2018 Nov;23(11):2768. PMC6278499, F7

Abbreviated biosynthetic sterol pathway and composition in T. brucei. In T. brucei, C4 is demethylated before C14, contrary to mammalian and fungal pathways (cf. ). Values are percentage sterol composition reported by Zhou et al. []. Dietary cholesterol 1 accounted for 20.0 %, and other components were 16 (0.1%), 30 (1.0%), 48 (1.0%), 57 (8.0%), and others (0.2%). 24,24-Dimethylcholesta-5,7,25(27)-trienol and 86 and protothecasterol 87 were not detected in this composition, but have been reported in subsequent studies [,], respectively.
